One subsystem of Salb-GEM, a genome-scale metabolic model of Streptomyces albus J1074: 1 reaction and 6 genes.
The model file names no subsystems; reactions are grouped by the subsystem or pathway that their identifiers have in BiGG, VMH, KEGG or MetaCyc, so a group may be only a fragment of its pathway.

1. 2-hydroxy-5-carboxymethylmuconate semialdehyde dehydrogenase, EC 1.2.1.60
   2-hydroxy-5-carboxymethylmuconatesemialdehyde + H2O + NAD+ -> 5-carboxymethyl-2-hydroxymuconate + 2 H+ + NADH  (cytoplasm)
   Genes: XNR_0363 or XNR_1178 or XNR_1185 or XNR_3881 or XNR_4007 or XNR_5220
   Note: Included by getModelFromHomology

Subsystem: 4 hydroxyphenylacetate catabolism